RBP3, retinol binding protein 3, interstitial (Homo sapiens)
============================================================

Lipid-related gene in the LIPID MAPS Proteome Database (LMP001125). Gene ID 5949. UniProt P10745.

Synonyms: D10S64; D10S65; D10S66; IRBP; RBPI; RP66
Alternate names: retinol-binding protein 3; interphotoreceptor retinoid-binding protein
Map Location: 10q11.2
Summary: Interphotoreceptor retinol-binding protein is a large glycoprotein known to bind retinoids and found primarily in the interphotoreceptor matrix of the retina between the retinal pigment epithelium and the photoreceptor cells. It is thought to transport retinoids between the retinal pigment epithelium and the photoreceptors, a critical role in the visual process.The human IRBP gene is approximately 9.5 kbp in length and consists of four exons separated by three introns. The introns are 1.6-1.9 kbp long. The gene is transcribed by photoreceptor and retinoblastoma cells into an approximately 4.3-kilobase mRNA that is translated and processed into a glycosylated protein of 135,000 Da. The amino acid sequence of human IRBP can be divided into four contiguous homology domains with 33-38% identity, suggesting a series of gene duplication events. In the gene, the boundaries of these domains are not defined by exon-intron junctions, as might have been expected. The first three homology domains and part of the fourth are all encoded by the first large exon, which is 3,180 base pairs long. The remainder of the fourth domain is encoded in the last three exons, which are 191, 143, and approximately 740 base pairs long, respectively. [provided by RefSeq, Jul 2008]
Disease: Retinitis pigmentosa 66 (RP66) [MIM
Function: IRBP shuttles 11-cis and all trans retinoids between the retinol isomerase in the pigment epithelium and the visual pigments in the photoreceptor cells of the retina.
Similarity: Belongs to the peptidase S41A family.
Subcellular Location: Secreted, extracellular space, extracellular matrix, interphotoreceptor matrix. Note=Interphotoreceptor matrix that permeates the space between the retina and the contiguous layer of pigment epithelium cells.
Reactome pathways: Diseases associated with visual transduction; The canonical retinoid cycle in rods (twilight vision); The retinoid cycle in cones (daylight vision); Visual phototransduction
GO function: retinal binding (IEA); retinoid binding (TAS); retinol binding (IEA); serine-type peptidase activity (IEA)
GO process: lipid metabolic process (TAS); phototransduction, visible light (TAS); retinoid metabolic process (TAS); transport (IEA); visual perception (TAS)
GO component: extracellular region (TAS); extracellular space (IDA); interphotoreceptor matrix (IEA); vesicle (IDA)
Domains: ClpP/crotonase-like domain; Tail specific protease